# KLK5
Organism: Homo sapiens

Complexes listed under this subunit:
- KLK5 x2 [PDB; PDB:7u5b, PDB:6qfe]